Cdc20 (cell division cycle 20)
Mus musculus, UbiBrowser, known E3 ligase substrates

E3 family: CDC20

Substrates (5):
- Meis1 (Meis homeobox 1): A mitochondrial-targeted 2C-type Ser/Thr protein phosphatase (PPM1K) promotes the catabolism of BCAAs to maintain MEIS1 and p21 levels by decreasing the ubiquitination-mediated degradation controlled by the E3 ubiquitin ligase CDC20; PMID 29719258
- Cdkn1a (cyclin dependent kinase inhibitor 1A): PPM1K Regulates Hematopoiesis and Leukemogenesis through CDC20-Mediated Ubiquitination of MEIS1 and p21; PMID 29719258
- Ccnb1 (cyclin B1): PMID 22199232
- Runx1 (runt related transcription factor 1): PMID 22199232
- Pttg1 (pituitary tumor-transforming gene 1): PMID 22199232
